iolR regulon
Bacillus subtilis subsp. subtilis str. 168, Abasy Atlas

Regulator gene: BSU39770, transcriptional regulator of the iol operon (DeoR family)

Repressed targets (13):
- iolT (BSU06230), major myo-inositol transporter IolT: weak evidence
- iolR (BSU39770), HTH-type transcriptional regulator IolR: weak evidence
- iolS (BSU39780), aldo/keto reductase family protein IolS: weak evidence
- iolD (BSU39730), 3D-(3,5/4)-trihydroxycyclohexane-1,2-dione hydrolase: weak evidence
- iolE (BSU39720), inosose dehydratase: weak evidence
- iolF (BSU39710), minor myo-inositol transporter IolF: weak evidence
- iolG (BSU39700), inositol 2-dehydrogenase/D-chiro-inositol 3-dehydrogenase: weak evidence
- iolA (BSU39760), methylmalonate-semialdehyde dehydrogenase: weak evidence
- iolB (BSU39750), 5-deoxy-glucuronate isomerase: weak evidence
- iolC (BSU39740), 5-dehydro-2-deoxygluconokinase: weak evidence
- iolH (BSU39690), myo-inositol catabolism protein IolH: weak evidence
- iolI (BSU39680), inosose isomerase: weak evidence
- iolJ (BSU39670), 6-phospho-5-dehydro-2-deoxy-D-gluconate aldolase: weak evidence
